Anteisoheptadecanoyllipoteichoic acid (n=24), linked, N-acetyl-D-glucosamine (cpd15768) in ModelSEED biochemistry

formula C313H548N24O255P24, charge -24, mass 9464.0

Formed in:
- 24 UDP-N-acetylglucosamine + Anteisoheptadecanoyllipoteichoic acid (n=24), linked, unsubstituted <=> 24 UDP + 24 H+ + Anteisoheptadecanoyllipoteichoic acid (n=24), linked, N-acetyl-D-glucosamine (rxn10311, EC 2.7.8.-)
Consumed in:
- 0.004866 Palmitoyllipoteichoic acid (n=24), linked, unsubstituted + 0.001122 Myristoyllipoteichoic acid (n=24), linked, unsubstituted + 0.001761 Stearoyllipoteichoic acid (n=24), linked, unsubstituted + 0.003687 Isoheptadecanoyllipoteichoic acid (n=24), linked, unsubstituted + 0.008667 Anteisoheptadecanoyllipoteichoic acid (n=24), linked, unsubstituted + 0.0005365 Isotetradecanoyllipoteichoic acid (n=24), linked, unsubstituted + 0.009356 Isopentadecanoyllipoteichoic acid (n=24), linked, unsubstituted + 0.01585 Anteisopentadecanoyllipoteichoic acid (n=24), linked, unsubstituted + 0.002264 Isohexadecanoyllipoteichoic acid (n=24), linked, unsubstituted + 0.002269 Palmitoyllipoteichoic acid (n=24), linked, glucose substituted + 0.0005201 Myristoyllipoteichoic acid (n=24), linked, glucose substituted + 0.0008257 Stearoyllipoteichoic acid (n=24), linked, glucose substituted + 0.001724 Isoheptadecanoyllipoteichoic acid (n=24), linked, glucose substituted + 0.004053 Anteisoheptadecanoyllipoteichoic acid (n=24), linked, glucose substituted + 0.0002488 Isotetradecanoyllipoteichoic acid (n=24), linked, glucose substituted + 0.00435 Isopentadecanoyllipoteichoic acid (n=24), linked, glucose substituted + 0.00737 Anteisopentadecanoyllipoteichoic acid (n=24), linked, glucose substituted + 0.001056 Isohexadecanoyllipoteichoic acid (n=24), linked, glucose substituted + 0.002032 Palmitoyllipoteichoic acid (n=24), linked, N-acetyl-D-glucosamine + 0.0004655 Myristoyllipoteichoic acid (n=24), linked, N-acetyl-D-glucosamine + 0.0007401 Stearoyllipoteichoic acid (n=24), linked, N-acetyl-D-glucosamine + 0.001545 Isoheptadecanoyllipoteichoic acid (n=24), linked, N-acetyl-D-glucosamine + 0.003631 Anteisoheptadecanoyllipoteichoic acid (n=24), linked, N-acetyl-D-glucosamine + 0.0002227 Isotetradecanoyllipoteichoic acid (n=24), linked, N-acetyl-D-glucosamine + 0.003895 Isopentadecanoyllipoteichoic acid (n=24), linked, N-acetyl-D-glucosamine + 0.006599 Anteisopentadecanoyllipoteichoic acid (n=24), linked, N-acetyl-D-glucosamine + 0.0009457 Isohexadecanoyllipoteichoic acid (n=24), linked, N-acetyl-D-glucosamine + 0.006441 Palmitoyllipoteichoic acid (n=24), linked, D-alanine substituted + 0.00148 Myristoyllipoteichoic acid (n=24), linked, D-alanine substituted + 0.002339 Stearoyllipoteichoic acid (n=24), linked, D-alanine substituted + 0.004889 Isoheptadecanoyllipoteichoic acid (n=24), linked, D-alanine substituted + 0.01149 Anteisoheptadecanoyllipoteichoic acid (n=24), linked, D-alanine substituted + 0.0007078 Isotetradecanoyllipoteichoic acid (n=24), linked, D-alanine substituted + 0.01236 Isopentadecanoyllipoteichoic acid (n=24), linked, D-alanine substituted + 0.02094 Anteisopentadecanoyllipoteichoic acid (n=24), linked, D-alanine substituted + 0.002997 Isohexadecanoyllipoteichoic acid (n=24), linked, D-alanine substituted <=> Lipoteichoic acid content (rxn10200)
- 5.28e-05 Anteisoheptadecanoyllipoteichoic acid (n=24), linked, N-acetyl-D-glucosamine + 5.31e-05 Anteisopentadecanoyllipoteichoic acid (n=24), linked, N-acetyl-D-glucosamine <=> Anteisobranched, N-acetyl-D-glucosamine lipoteichoic acid (rxn12479)